galactooligosaccharide degradation locus of Bacteroides thetaiotaomicron VPI-5482 (PUL0689)

Experimentally studied polysaccharide utilization locus (dbCAN-PUL).
Substrate: galactooligosaccharide
Direction: degradation
Organism: Bacteroides thetaiotaomicron VPI-5482
Genome: NC_004663.1, 3557328-3578591
Loci: BT_RS14460-BT_RS14505 (BT2851-BT2860)
Evidence: clone and expression, crystallization, recombinant protein expression, thin layer chromatography
PMID: 34149636+37598339
CAZyme families: GH2|CBM32,GH3,GH36,GH43_10|CBM91

Genes in order:

BT_RS14460, 1-2157 (-): CAZyme, GH36
BT_RS14465, 2239-3783 (-): CAZyme, GH43_10 + CBM91
BT_RS14470, 3813-4001 (-): hypothetical protein
BT_RS14475, 3998-6277 (-): CAZyme, GH3
BT_RS14480, 6284-9199 (-): CAZyme, GH2 + CBM32
BT_RS14485, 9443-10657 (-): DUF4998 domain-containing protein
BT_RS14490, 10697-11902 (-): DUF4959 domain-containing protein
BT_RS14495, 11932-13872 (-): RagB/SusD family nutrient uptake outer membrane protein
BT_RS14500, 13886-17014 (-): transporter, TC 1.B.14.6.1
BT_RS14505, 17251-21264 (-): transcription factor, HTH_8,HTH_AraC,DBD-SUPERFAMILY + 0036286,DBD-SUPERFAMILY + 0035607